Regulon: ModR regulon
Organism: Chloroflexus aggregans DSM 9485
Source: RegPrecise 3
Regulator type: Transcription factor
Regulation mode: repressor
Size: 5 genes in 1 operons
Method: comparative genomics reconstruction; positions are relative to the first gene's start codon
Biological process: Molybdenum homeostasis
Effector: Molybdate
Regulator family: PadR
Regulator locus tag: Cagg_1371
Regulog: ModR - Chloroflexia

Regulated operons:
- modR-modA-modB-modC-Cagg_1367. Site: AGTACTCACATCGTGAATATA at -82 (score 6.1). Genes: modR (Cagg_1371): Predicted transcriptional regulator of molybdate homeostasis, PadR-like family; modA (Cagg_1370): Molybdate ABC transporter, periplasmic binding protein ModA (TC 3.A.1.8.1); modB (Cagg_1369): Molybdate transport system permease protein ModB (TC 3.A.1.8.1); modC (Cagg_1368): Molybdate transport ATP-binding protein ModC (TC 3.A.1.8.1); Cagg_1367: Metal-dependent hydrolase.
